LINCR amplifies the TLR-mediated signals through direct degradation of MKP1 (Human)
Organism: Homo sapiens
Type: Gene Ontology causal activity model
Gene products: DUSP1, MAPK1, NEURL3, TLR4

Activities in causal order:
1. ubiquitin protein ligase activity, enabled by NEURL3 [PMID 38667302]
   input: DUSP1 [PMID 38667302]
   occurs in: cytoplasm [PMID 30111563]
   part of: positive regulation of proteasomal protein catabolic process [PMID 38667302]
   directly negatively regulates (-) step 2 (DUSP1 MAP kinase tyrosine/serine/threonine phosphatase activity) [PMID 38667302]

2. MAP kinase tyrosine/serine/threonine phosphatase activity, enabled by DUSP1 [GO_REF:0000024]
   input: MAPK1 [PMID 11278799]
   occurs in: cytoplasm [PMID 7593328]
   part of: negative regulation of MAPK cascade [GO_REF:0000024]
   directly negatively regulates (-) step 4 (MAPK1 protein serine/threonine kinase activity) [GO_REF:0000024]

3. signaling receptor activity, enabled by TLR4 [PMID 15618008]
   occurs in: plasma membrane [PMID 12055629]
   part of: toll-like receptor 4 signaling pathway [PMID 10196138]
   indirectly positively regulates (+) step 4 (MAPK1 protein serine/threonine kinase activity) [PMID 15618008]

4. protein serine/threonine kinase activity, enabled by MAPK1 [PMID 18794356]
   occurs in: cytoplasm [PMID 18794356]
   part of: ERK1 and ERK2 cascade [PMID 16314496]